Caption: Figure showing the metabolic pathway of L-proline through glutamate and ornithine. It also indicates the basic difference between the glutamate pathway and ornithine pathway for L-proline synthesis.
Paper: Regulation of L-proline biosynthesis, signal transduction, transport, accumulation and its vital role in plants during variable environmental conditions. Mukesh Meena, et al. Heliyon. 2019 Dec;5(12):e02952. PMC6909094, Figure 1
Pathway figure: Figure showing the metabolic pathway of L-proline through glutamate and ornithine
